Leber2016 - Host immune response - H.pylori infection (BioModels MODEL1611160002)

The model is first model of tissue level cellular immune responses to H. pylori in the publication, "Modeling the role of lanthionine synthetase C-like 2 (LANCL2) in the modulation of immune responses to Helicobacter pylori infection" in PlosOne by Leber, Bassaganya-Riera, Tubau-Juni, Zoccoli-Rodriguez, Viladomiu, Abedi, Lu, and Hontecillas.
Abstract: Immune responses to Helicobacter pylori are orchestrated through complex balances of host-bacterial interactions, including inflammatory and regulatory immune responses across scales that can lead to the development of the gastric disease or the promotion of beneficial systemic effects. While inflammation in response to the bacterium has been reasonably characterized, the regulatory pathways that contribute to preventing inflammatory events during H. pylori infection are incompletely understood. To aid in this effort, we have generated a computational model incorporating recent developments in the understanding of H. pylori-host interactions. Sensitivity analysis of this model reveals that a regulatory macrophage population is critical in maintaining high H. pylori colonization without the generation of an inflammatory response. To address how this myeloid cell subset arises, we developed a second model describing an intracellular signaling network for the differentiation of macrophages. Modeling studies predicted that LANCL2 is a central regulator of inflammatory and effector pathways and its activation promotes regulatory responses characterized by IL-10 production while suppressing effector responses. The predicted impairment of regulatory macrophage differentiation by the loss of LANCL2 was simulated based on multiscale linkages between the tissue-level gastric mucosa and the intracellular models. The simulated deletion of LANCL2 resulted in a greater clearance of H. pylori, but also greater IFNγ responses and damage to the epithelium. The model predictions were validated within a mouse model of H. pylori colonization in wild-type (WT), LANCL2 whole body KO and myeloid-specific LANCL2-/- (LANCL2Myeloid) mice, which displayed similar decreases in H. pylori burden, CX3CR1+ IL-10-producing macrophages, and type 1 regulatory (Tr1) T cells. This study shows the importance of LANCL2 in the induction of regulatory responses in macrophages and T cells during H. pylori infection.

Compartments: Lumen (size 1); Lamina Propia (size 1); Epithelium (size 1); Gastric Lymph Node (size 1)

Species
- HP [Lumen]: symbol s1; simple molecule; initial 1e+08. Helicobacter pylori is a gram-negative, microaerophilic bacterium within the class of Epsilonproteobacteria and the dominant member of the gastric microbiota that has already colonized the stomach mucosa early in human evolution. H. pylori usually does not cause illness, but colonization with strains bearing the Cag (cytotoxin-associated gene) pathogenicity island is associated with increased risk of non-cardiac gastric adenocarcinoma and peptic ulcer disease. PMID: 21813645 PMID: 21853141
- HPlumdead [Lumen]: symbol s47; degraded; initial 0
- TolB [Lumen]: symbol s82; simple molecule; initial 0
- Total T [Lumen]: symbol Total_T; initial 1.09e+06; fixed
- eDC [Lamina Propia]: symbol s9; simple molecule; initial 260000. Effector dendritic cells are professional antigen presenting cells with a role in inducing T cell-dependent effector responses such as T helper 1 (Th1) and Th17 responses. PMID: 10544185
- Th1 [Lamina Propia]: symbol s13; simple molecule; initial 450000. T helper 1 cells represent an effector subset of CD4+ T cells involved in the cellular immune response and host defense against intracellular pathogens. They are centrally involved in cell-mediated immunity and the production of complement fixing antibodies. Moreover, they are characterized by the production of pro-inflammatory cytokines like interferon-γ (IFN-γ) and interleukin-2 (IL-2), which stimulate the phagocytosis and destruction of intracellular microbial pathogens by macrophages and other lymphocytes. Th1 responses predominate in the gut of patients with Crohn's disease. PMID: 1044121
- Th17 [Lamina Propia]: symbol s16; simple molecule; initial 160000. T helper 17 cells are a subset of effector T helper cells that produce interleukin-17 (IL-17) and exhibit effector functions such as clearance of pathogens. Macrophages and dendritic cells infected with Helicobacter pylori enhance the secretion of IL-17 and favor Th17 responses. The presence of IL-17-producing cells in the gut is associated with immune-mediated disorders such as inflammatory bowel disease. PMID: 19132915 PMID: 21112468
- tDC [Lamina Propia]: symbol s25; simple molecule; initial 300000. Tolerogenic dendritic cells are a subset of dendritic cells (DC) that mediate mechanisms of antigen-specific tolerance induction in the periphery. They are critical for the prevention of autoimmunity or excessive inflammation during infection. tDC elicit immunoregulatory responses by capturing and transporting "self" and "non-self" antigens to secondary lymphoid organs and by regulating T cell function through cognate interactions. PMID: 12225384
- HP [Lamina Propia]: symbol s6; simple molecule; initial 0. Helicobacter pylori is a gram-negative, microaerophilic bacterium within the class of Epsilonproteobacteria and the dominant member of the gastric microbiota that has already colonized the stomach mucosa early in human evolution. H. pylori usually does not cause illness, but colonization with strains bearing the Cag (cytotoxin-associated gene) pathogenicity island is associated with increased risk of non-cardiac gastric adenocarcinoma and peptic ulcer disease. PMID: 21813645 PMID: 21853141
- HPlpdead [Lamina Propia]: symbol s59; degraded; initial 0
- iDCdead [Lamina Propia]: symbol s60; degraded; initial 0
- Monocytesdead [Lamina Propia]: symbol s61; degraded; initial 0
- eDClpdead [Lamina Propia]: symbol s73; degraded; initial 0
- Th17dead [Lamina Propia]: symbol s78; degraded; initial 0
- Th1dead [Lamina Propia]: symbol s80; degraded; initial 0
- Tregdead [Lamina Propia]: symbol s81; degraded; initial 0
- iDC [Lamina Propia]: symbol s114; simple molecule; initial 1e+06; fixed. Dendritic cells are located at sites of pathogen entry in the gastrointestinal mucosa and recognize two signals that lead to the activation of both DC- and T helper 1 cell (Th1)-mediated immunity: 1. pathogen-associated molecular patterns from bacteria and 2. the inflammatory signals derived from inflamed epithelial cells. Immature DC are professional antigen-presenting cells with the capacity to internalize and process pathogens. They present antigens via the MHC-class II pathway but cannot prime immune responses. PMID: 17378762 PMID: 11773610 PMID: 16691244
- TolB [Lamina Propia]: symbol s84; simple molecule; initial 0
- M_regdead [Lamina Propia]: symbol s63; degraded; initial 0
- tDClpdead [Lamina Propia]: symbol s121; degraded; initial 0
- IL10 [Lamina Propia]: symbol s141; simple molecule; initial 25000
- IFNg [Lamina Propia]: symbol s142; simple molecule; initial 10000
- M_reg [Lamina Propia]: symbol s101; simple molecule; initial 45000. M2 macrophages, also known as "alternatively activated macrophages", are induced in response to T helper 2 (Th2) cytokine profiles and are involved in initiating and maintaining anti-inflammatory and regulatory responses. M2 macrophages counteract inflammatory responses and promote angiogenesis and tissue remodeling. PMID: 16543403 PMID: 10878379 PMID: 21112468
- Monocytes [Lamina Propia]: symbol s22; simple molecule; initial 125000. Undifferentiated macrophages initiate the innate immune response against microbes following recognition of pathogen-associate molecular patterns through pattern-recognition receptors. After the phagocytosis of pathogens, macrophages present the antigens to T cells and produce different molecules, thus leading to the expansion and differentiation of lymphocytes. Depending on the environmental signals macrophages can differentiate at least into two different subsets, M1 ("classic" activation) and M2 ("alternative" activation). PMID: 17681149 PMID: 16920488
- iTreg [Lamina Propia]: symbol s143; simple molecule; initial 480000. PMID: 23133752 ..."it is demonstrated that Tr1 cells cannot express FoxP3 constitutively, but following activation, they upregulate FoxP3 expression to levels like those expressed in activated T cells [61]. This observation is correlated with a fact that Tr1 cells do not need to have FoxP3 for exertion of their suppressor function, because it is reported that Tr1 cells can suppress the conventional T cells independently from FoxP3 expression. Moreover, it is showed that Tr1 cells can differentiate from naive T cells of patients with IPEX disease which lack FoxP3 transcription factor [34]. On t
- Tr1 [Lamina Propia]: symbol s144; simple molecule; initial 100000
- pIL10 [Lamina Propia]: initial 1; fixed
- pIFNg [Lamina Propia]: initial 1; fixed
- E [Epithelium]: symbol s2; simple molecule; initial 1e+06. Epithelial cells that have been in contact with Helicobacter pylori. Epithelial cells are the organism first line of defense by preventing the entry of potentially dangerous microorganisms. PMID: 15821737
- iDC [Epithelium]: symbol s4; simple molecule; initial 450000
- Edead [Epithelium]: symbol s86; degraded; initial 0
- Edamaged [Epithelium]: symbol s3; simple molecule; initial 0. Epithelial cells are the organism's first line of defense by preventing the entry of potentially dangerous microorganisms. Intestinal epithelial cells are continuously exposed to large numbers of commensal bacteria but are relatively insensitive to them. However, following contact with pathogens they produce inflammatory mediators. PMID: 15821737
- Edamageddead [Epithelium]: symbol s150; degraded; initial 0
- eDC [Gastric Lymph Node]: symbol s113; simple molecule; initial 25000
- tDC [Gastric Lymph Node]: symbol s117; simple molecule; initial 54000
- nT [Gastric Lymph Node]: symbol s28; simple molecule; initial 1e+07; fixed. Naïve T cells are CD4+ T cells that have not been entered in contact with their cognate antigen and can differentiate into distinct effector or regulatory subsets when activated by antigen presenting cells. PMID: 10441214 PMID 19935802
- Th1 [Gastric Lymph Node]: symbol s115; simple molecule; initial 78000
- iTreg [Gastric Lymph Node]: symbol s119; simple molecule; initial 300000
- nTdead [Gastric Lymph Node]: symbol s66; degraded; initial 0
- eDCglndead [Gastric Lymph Node]: symbol s74; degraded; initial 0
- tDCglndead [Gastric Lymph Node]: symbol s75; degraded; initial 0
- Th17 [Gastric Lymph Node]: symbol s120; simple molecule; initial 38000

Reactions
1. E damage: E [Epithelium] => Edamaged [Epithelium]
   catalysts: HP [Lumen], Th1 [Lamina Propia]
   inhibitor: IL10 [Lamina Propia]
   rate = c4 * _1sub_2_activators_1_inhibitor_3_parameters(s2, parameter_125, parameter_126, s1, parameter_127, s13, s141)
   with parameter_125 = 2.5e-09, parameter_126 = 2.5e-10, parameter_127 = 5e-08
2. HP migration (transport): HP [Lumen] => HP [Lamina Propia]
   catalyst: Edamaged [Epithelium]
   rate = _1sub_1_activator_1_parameter_1(parameter_7, s3, s1)
   with parameter_7 = 1.7375e-07
3. HP lp death: HP [Lamina Propia] => HPlpdead [Lamina Propia]
   catalyst: Edamaged [Epithelium]
   modifier: IFNg [Lamina Propia] (raises the rate)
   rate = c2 * _1sub_2_activators_2_parameters_2(parameter_104, parameter_29, s3, s6, s142)
   with parameter_104 = 5.5e-06, parameter_29 = 1.25e-06
4. Monocytes death: Monocytes [Lamina Propia] => Monocytesdead [Lamina Propia]
   catalysts: Edamaged [Epithelium], eDC [Lamina Propia]
   rate = c2 * _1sub_2_activators_2_parameters_2(parameter_104, parameter_29, s3, s22, s9)
   with parameter_104 = 7.45708e-14, parameter_29 = 7.4625e-12
5. M_reg death: M_reg [Lamina Propia] => M_regdead [Lamina Propia]
   catalysts: iTreg [Lamina Propia], M_reg [Lamina Propia], Monocytes [Lamina Propia]
   rate = c2 * _1_sub_3_activators_3_parameters_1(parameter_100, parameter_23, s101, s143, s101, s22)
   with parameter_100 = 7.5e-09, parameter_23 = 2.1e-08
6. Treg to Th17 lp: iTreg [Lamina Propia] => Th17 [Lamina Propia]
   catalysts: Th17 [Lamina Propia], Th1 [Lamina Propia], Edamaged [Epithelium], eDC [Lamina Propia]
   rate = c2 * _1sub_4_activators_4_parameters(s143, parameter_044, s16, parameter_045, s13, parameter_046, s3, parameter_047, s9)
   with parameter_044 = 0.263435, parameter_045 = 7.92589e-05, parameter_046 = 0.000184919, parameter_047 = 0.000743054
7. Treg to Th17 gln: iTreg [Gastric Lymph Node] => Th17 [Gastric Lymph Node]
   catalysts: Th1 [Gastric Lymph Node], eDC [Gastric Lymph Node], Th17 [Gastric Lymph Node]
   rate = c3 * _1_sub_3_activators_3_parameters_2(parameter_22, parameter_99, s119, s115, s113, s120)
   with parameter_22 = 3.3573e-06, parameter_99 = 9.15403e-08
8. Th17 to Treg gln: Th17 [Gastric Lymph Node] => iTreg [Gastric Lymph Node]
   catalysts: tDC [Gastric Lymph Node], iTreg [Gastric Lymph Node]
   rate = c3 * _1sub_2_activators_2_parameters_1(parameter_24, s120, s117, s119)
   with parameter_24 = 5e-08
9. Th17 to Treg lp: Th17 [Lamina Propia] => iTreg [Lamina Propia]
   catalysts: iTreg [Lamina Propia], tDC [Lamina Propia]
   rate = c2 * _1sub_2_activators_2_parameters_1(parameter_24, s16, s143, s25)
   with parameter_24 = 0.040876
10. eDC lp death: eDC [Lamina Propia] => eDClpdead [Lamina Propia]
   catalyst: iTreg [Lamina Propia]
   rate = c2 * _1sub_1_activator_1_parameter_1(parameter_7, s143, s9)
   with parameter_7 = 4.39e-07
11. tDC gln death: tDC [Gastric Lymph Node] => tDCglndead [Gastric Lymph Node]
   rate = c3 * k1 * s117
   with k1 = 0.00968131
12. iDC migration: iDC [Epithelium] <=> iDC [Lamina Propia]
   rate = k1 * s4 - k2 * s114
   with k1 = 0.1, k2 = 0.1
13. TolB migration: TolB [Lumen] => TolB [Lamina Propia]
   catalyst: Edamaged [Epithelium]
   rate = _1sub_1_activator_1_parameter_1(parameter_7, s3, s82)
   with parameter_7 = 0.1
14. TolB monocytes uptake (heterodimer association): Monocytes [Lamina Propia] + TolB [Lamina Propia] => M_reg [Lamina Propia]
   catalyst: IL10 [Lamina Propia]
   rate = c2 * k1 * s22 * s84
   with k1 = 0.1
15. E production (dissociation): E [Epithelium] => 2 E [Epithelium]
   rate = c4 * bact_repo_1(parameter_20, parameter_93, s2)
   with parameter_20 = 40000.1, parameter_93 = 100
16. HP lum production (dissociation): HP [Lumen] => 2 HP [Lumen]
   rate = c1 * bact_repo_2(parameter_20, parameter_93, s1)
   with parameter_20 = 100550, parameter_93 = 100
17. HP lp production (dissociation): HP [Lamina Propia] => 2 HP [Lamina Propia]
   rate = c2 * bact_repo_2(parameter_20, parameter_93, s6)
   with parameter_20 = 58731.9, parameter_93 = 100.55
18. HP lum death: HP [Lumen] => HPlumdead [Lumen]
   catalyst: Edamaged [Epithelium]
   modifier: IFNg [Lamina Propia] (raises the rate)
   rate = c1 * _1sub_2_activators_2_parameters_2(parameter_104, parameter_29, s3, s1, s142)
   with parameter_104 = 5.55e-07, parameter_29 = 8.1057e-09
19. TolB DC uptake (heterodimer association): TolB [Lumen] + iDC [Epithelium] => tDC [Lamina Propia]
   rate = k1 * s82 * s4
   with k1 = 0.1
20. HP monocyte uptake (heterodimer association): HP [Lamina Propia] + Monocytes [Lamina Propia] => M_reg [Lamina Propia]
   rate = c2 * k1 * s6 * s22
   with k1 = 1.2702e-08
21. tDC lp death: tDC [Lamina Propia] => tDClpdead [Lamina Propia]
   rate = c2 * k1 * s25
   with k1 = 0.0211116
22. Differentiation of nT into Th1 : nT [Gastric Lymph Node] => Th1 [Gastric Lymph Node]
   catalyst: eDC [Gastric Lymph Node]
   modifier: IL10 [Lamina Propia]
   rate = c3 * Rate_Law_for_Differentiation_of_nT_into_Th1(s28, s113, parameter_7, s141, p2)
   with parameter_7 = 3.62196e-05, p2 = 3e-05
   Naïve CD4+ T cells can differentiate into different effector CD4+ T cell subsets (i.e. Th1 or Th17) or induced regulatory T cells (iTreg) depending on the cytokine environment when they are stimulated by antigen presenting cells. CD4+ T cells need two signals for activation: 1. the interaction of the antigenic peptide-MHC class II complex with the TCR-CD3 complex, 2. a non-specific co-stimulatory signal provided by the interaction of CD28 or CTLA-4 on T cells with B7 molecules on APCs. A naïve CD4+ T cell will differentiate into a T helper 1 (Th1) phenotype when stimulated with interferon-γ (INF-γ) and interleukin-12 (IL-12). PMID: 15961574 PMID: 12932290 PMID: 10441214 PMID: 9529145
23. Differentiation of nT into Th17 : nT [Gastric Lymph Node] => Th17 [Gastric Lymph Node]
   catalyst: eDC [Gastric Lymph Node]
   rate = c3 * _1sub_1_activator_1_parameter_1(parameter_7, s113, s28)
   with parameter_7 = 5.98171e-06
   Naïve CD4+ T cells can differentiate into different effector CD4+ T cell subsets (i.e. Th1 or Th17) or induced regulatory T cells (iTreg) depending on the cytokine environment when they are stimulated by antigen presenting cells. CD4+ T cells need two signals for activation: 1. the interaction of the antigenic peptide-MHC class II complex with the TCR-CD3 complex, 2. a non-specific co-stimulatory signal provided by the interaction of CD28 or CTLA-4 on T cells with B7 molecules on APCs. A naïve CD4+ T cell will differentiate into a T helper 17 (Th17) phenotype when stimulated with transforming growth factorβ (TGF-β) and interleukin-6 (IL-6). PMID: 17569825 PMID: 21831771
24. Differentiation of nT into iTreg : nT [Gastric Lymph Node] => iTreg [Gastric Lymph Node]
   catalyst: tDC [Gastric Lymph Node]
   rate = c3 * _1sub_1_activator_1_parameter_3(parameter_30, s117, s28)
   with parameter_30 = 1.51011e-06
   Naïve CD4+ T cells can differentiate into different effector CD4+ T cell subsets (i.e. Th1 or Th17) or induced regulatory T cells (iTreg) depending on the cytokine environment after being activated by antigen presenting cells. CD4+ T cells need two signals for activation: 1. the interaction of the antigenic peptide-MHC class II complex with the TCR-CD3 complex, 2. a non-specific co-stimulatory signal provided by the interaction of CD28 or CTLA-4 on T cells with B7 molecules on APCs. A naïve CD4+ T cell will differentiate into an iTreg phenotype when stimulated with transforming growth factor β (TGF-β) and interleukin-2 (IL-2). PMID: 17569825 PMID: 12612578 PMID: 12522256
25. Degradation of eDC: eDC [Gastric Lymph Node] => eDCglndead [Gastric Lymph Node]
   catalyst: iTreg [Gastric Lymph Node]
   rate = c3 * k1 * s113
   with k1 = 0.00527609
   Immune cells are no longer stimulated once the antigenic stimulus is eliminated and the inflammatory process ceases. The sustained exposure to Helicobacter pylori (i.e. chronic infection) impairs eDC function and inhibits the Th1 response reducing the amount of cytokine production. PMID: 10544185 PMID: 17101659
26. Migration of Th1 cells from the GLN to the LP  (transport): Th1 [Gastric Lymph Node] => Th1 [Lamina Propia]
   rate = k1 * s115
   with k1 = 12.7624
   T helper 1 cells stimulated by either M1 ("classically activated") macrophages or effector dendritic cells (eDC) migrate to the site of infection, where they act synergistically with M1 and DC to recruit more monocytes. PMID: 20362587
27. Migration of Th17 cells from the GLN to the LP  (transport): Th17 [Gastric Lymph Node] => Th17 [Lamina Propia]
   rate = k1 * s120
   with k1 = 0.00675478
   T helper 17 cells stimulated by either M1 ("classically activated") macrophages or effector dendritic cells (eDC) migrate from the draining lymph nodes to the site of the infection (LP), where they act synergistically with M1 and DC to recruit more monocytes. PMID: 20362587
28. Migration of eDC from the LP to the GLN  (transport): eDC [Lamina Propia] => eDC [Gastric Lymph Node]
   rate = k1 * s9
   with k1 = 0.0921188
   Immature dendritic cells become activated and acquire their full functionality in response to danger signals such as pathogen associated molecular patterns. This maturation process leads to de novo or increased expression of surface markers involved in activation, maturation and co-stimulation. Furthermore, mature dendritic cells (mDC) migrate to the gastric lymph node where they present antigens to T cells and thus induce effector immune responses. PMID: 10544185
29. Migration of iTreg from the GLN to LP  (transport): iTreg [Gastric Lymph Node] => iTreg [Lamina Propia]
   rate = k1 * s119
   with k1 = 0.280925
   Regulatory T cells stimulated by either M2 macrophages ("alternatively activated") or tolerogenic dendritic cells (tDC) migrate to the site of infection, where they act synergistically with M2 and tDC to suppress excessive inflammatory and effector responses. PMID: 20362587
30. Migration of tDC from the LP to the GLN (transport): tDC [Lamina Propia] => tDC [Gastric Lymph Node]
   rate = k1 * s25
   with k1 = 0.01
   Tolerogenic dendritic cells take up antigens from the stomach lumen and migrate to the gastric lymph nodes inducing the differentiation of naive or resting CD4+ T cells into regulatory CD4+ T cells. In the absence of inflammation tDC mainly function as inducers of tolerance towards self and commensal antigens. PMID: 12225384
31. Stimulation of eDC by H. pylori  (heterodimer association): HP [Lumen] + iDC [Epithelium] => eDC [Lamina Propia]
   rate = k1 * s1 * s4
   with k1 = 5.8055e-10
32. Stimulation of tDC by H. pylori  (heterodimer association): HP [Lumen] + iDC [Epithelium] => tDC [Lamina Propia]
   rate = k1 * s1 * s4
   with k1 = 7.86086e-09
33. Th1 cell apoptosis : Th1 [Lamina Propia] => Th1dead [Lamina Propia]
   rate = c2 * k1 * s13
   with k1 = 53.8055
   One mechanism used by T cells to maintain the homeostasis activation-induced cell death (AICD) is an important mechanism of apoptosis. PMID: 20362587 PMID: 18566384
34. Th17 cell apoptosis : Th17 [Lamina Propia] => Th17dead [Lamina Propia]
   rate = c2 * k1 * s16
   with k1 = 4.28394
   One mechanism used by T cells to maintain the homeostasis activation-induced cell death (AICD) is an important mechanism of apoptosis. PMID: 20362587 PMID: 18566384
35. iTreg apoptosis : iTreg [Lamina Propia] => Tregdead [Lamina Propia]
   rate = c2 * k1 * s143
   with k1 = 0.00324418
   One mechanism used by T cells to maintain the homeostasis activation-induced cell death (AICD) is an important mechanism of apoptosis. PMID: 20362587 PMID: 18566384
36. IL10 production: pIL10 [Lamina Propia] => IL10 [Lamina Propia]
   catalysts: M_reg [Lamina Propia], Tr1 [Lamina Propia]
   rate = c2 * _1sub_2_activators_2_parameters_1(parameter_24, pIL10, s101, s144)
   with parameter_24 = 0.024
37. IFNg production: pIFNg [Lamina Propia] => IFNg [Lamina Propia]
   modifier: IL10 [Lamina Propia] (lowers the rate)
   catalyst: Th1 [Lamina Propia]
   rate = c2 * Rate_Law_for_IFNg_production(pIFNg, parameter_29, s141, parameter_104, s13)
   with parameter_29 = 1000, parameter_104 = 5.07025
38. E death: E [Epithelium] => Edead [Epithelium]
   rate = c4 * k1 * s2
   with k1 = 0.05
39. tDC production TolB: iDC [Lamina Propia] => tDC [Lamina Propia]
   catalyst: TolB [Lamina Propia]
   rate = c2 * _1sub_1_activator_1_parameter_1(parameter_7, s84, s114)
   with parameter_7 = 0.1
40. tDC production HP: iDC [Lamina Propia] => tDC [Lamina Propia]
   catalyst: HP [Lamina Propia]
   rate = c2 * _1sub_1_activator_1_parameter_1(parameter_7, s6, s114)
   with parameter_7 = 1.83621e-08
41. eDC production HP: iDC [Lamina Propia] => eDC [Lamina Propia]
   catalyst: HP [Lamina Propia]
   rate = c2 * _1sub_1_activator_1_parameter_2(parameter_7, s114, s6)
   with parameter_7 = 1e-08
42. iDC death: iDC [Lamina Propia] <=> iDCdead [Lamina Propia]
   catalysts: eDC [Lamina Propia], Edamaged [Epithelium]
   rate = c2 * (k1 * s114 - k2 * s60)
   with k1 = 0.1, k2 = 0.1
43. Tr1 production: nT [Gastric Lymph Node] => Tr1 [Lamina Propia]
   modifier: M_reg [Lamina Propia] (raises the rate)
   catalyst: IL10 [Lamina Propia]
   rate = Rate_Law_for_Tr1_production_1(s101, parameter_7, s141, p2)
   with parameter_7 = 0.047568, p2 = 1e-06
44. Edamaged death: Edamaged [Epithelium] => Edamageddead [Epithelium]
   rate = c4 * k1 * s3
   with k1 = 0.0498376
45. nT generation: (nothing) => nT [Gastric Lymph Node]
   modifier: eDC [Gastric Lymph Node]
   rate = c3 * Constant_Flux__1_activator_1(parameter_33, parameter_35, parameter_63, parameter_86, s113)
   with parameter_33 = 10, parameter_35 = 3.3e+07, parameter_63 = 1, parameter_86 = 0.1
46. Monocytes production: (nothing) => Monocytes [Lamina Propia]
   modifier: Edamaged [Epithelium] (raises the rate)
   rate = c2 * Constant_Flux__1_activator_1(parameter_33, parameter_35, parameter_63, parameter_86, s3)
   with parameter_33 = 68855.3, parameter_35 = 350, parameter_63 = 1.1, parameter_86 = 440600
47. Tr1 death: Tr1 [Lamina Propia] => (nothing)
   rate = c2 * k1 * s144
   with k1 = 0.1
48. Th1 GLN death: Th1 [Gastric Lymph Node] => (nothing)
   rate = c3 * k1 * s115
   with k1 = 0.167387
49. Th17 GLN death: Th17 [Gastric Lymph Node] => (nothing)
   rate = c3 * k1 * s120
   with k1 = 19.6785
50. iTreg GLN death: iTreg [Gastric Lymph Node] => (nothing)
   rate = c3 * k1 * s119
   with k1 = 0.0377534
51. IL10 degradation: IL10 [Lamina Propia] => (nothing)
   rate = c2 * k1 * s141
   with k1 = 0.1
52. IFNg degradation: IFNg [Lamina Propia] => (nothing)
   rate = c2 * k1 * s142
   with k1 = 0.11825

Rules and equations
- Total_T = s16 + s13 + s143

Functions
- _1sub_1_activator_1_parameter_1(parameter_7, s1, s2) = s2 * (s1 + 1) * parameter_7
- _1sub_1_activator_1_parameter_2(parameter_7, s1, species_5) = s1 * species_5 * parameter_7
- _1sub_2_activators_2_parameters_1(parameter_24, s17, s21, s25) = s17 * (parameter_24 * s21 + parameter_24 * s25)
- _1sub_2_activators_2_parameters_2(parameter_104, parameter_29, s26, s28, species_20) = s28 * (parameter_29 * s26 + parameter_104 * species_20)
- _1sub_1_activator_1_parameter_3(parameter_30, s27, s28) = s28 * s27 * parameter_30
- bact_repo_1(parameter_20, parameter_93, s6) = parameter_20 * s6 / (parameter_93 + s6)
- bact_repo_2(parameter_20, parameter_93, s1) = parameter_20 * s1 / (parameter_93 + s1)
- _1_sub_3_activators_3_parameters_1(parameter_100, parameter_23, s17, s19, s9, species_18) = s17 * (parameter_23 * s19 + parameter_23 * s9 + parameter_100 * species_18)
- _1_sub_3_activators_3_parameters_2(parameter_22, parameter_99, s17, s19, s9, species_18) = s17 * (parameter_22 * s19 + parameter_22 * s9 + parameter_99 * species_18)
- Constant_Flux__1_activator_1(parameter_33, parameter_35, parameter_63, parameter_86, s26) = parameter_35 + parameter_33 * s26^parameter_63 / (s26^parameter_63 + parameter_86^parameter_63)
- _1sub_4_activators_4_parameters(s44, parameter_044, s02, parameter_045, s03, parameter_046, s04, parameter_047, s05) = s44 * (parameter_044 * s02 + parameter_045 * s03 + parameter_046 * s04 + parameter_047 * s05)
- _1sub_2_activators_1_inhibitor_3_parameters(s55, parameter_125, parameter_126, species_20, parameter_127, s56, species_30) = s55 * (parameter_125 * s56 + parameter_126 * species_20 - parameter_127 * species_30)
- Rate_Law_for_Differentiation_of_nT_into_Th1(s1, species_5, parameter_7, i1, p2) = s1 * (species_5 * parameter_7 - i1 * p2)
- Rate_Law_for_IFNg_production(s28, parameter_29, s26, parameter_104, species_20) = s28 * parameter_104 * species_20 / (parameter_29 + s26)
- Rate_Law_for_Tr1_production_1(m2, parameter_7, m1, p2) = m2 * parameter_7 * (m1 * p2 + 1)